An enzyme

This enzyme is Transferred to 1.18.1.2.
EC 1.6.7.1
Class: Oxidoreductases > Acting on NADH or NADPH > With an iron-sulfur protein as acceptor (deleted sub-subclass)

[Comment]
Transferred entry: ferredoxin-NADP+ reductase. Now EC 1.18.1.2, ferredoxin-NADP+ reductase

[History]
EC 1.6.7.1 created 1972, deleted 1978
